Pyocin S4 (PA3866)

Organism: Pseudomonas aeruginosa PAO1
Location: Extracellular
General function: response to stimulus, response to bacterium, pathogenesis, cytolysis
Specific function: receptor binding, endonuclease activity, ribonuclease activity

Gene Ontology:
Function: receptor binding; endonuclease activity; ribonuclease activity
Process: response to stimulus; response to bacterium; pathogenesis; cytolysis